(2E,6E,10E,14E)-geranylfarnesol = scalar-17(25)-en-19-ol
Rhea reaction RHEA:66384

Left side:
- (2E,6E,10E,14E)-geranylfarnesol: CHEBI:167138; formula C25H42O, charge 0; SMILES CC(C)=CCC/C(C)=C/CC/C(C)=C/CC/C(C)=C/CC/C(C)=C/CO
Right side:
- scalar-17(25)-en-19-ol: CHEBI:167124; formula C25H42O, charge 0; SMILES C=C1CC[C@@H]2[C@](C)(CCC3[C@@]4(C)CCCC(C)(C)C4CC[C@]32C)[C@H]1CO
Reaction SMILES (left to right): CC(C)=CCC/C(C)=C/CC/C(C)=C/CC/C(C)=C/CC/C(C)=C/CO>>[H][C@@]12CCC(=C)[C@H](CO)[C@@]1(C)CCC1[C@@]3(C)CCCC(C)(C)C3CC[C@]12C
Status: approved, chemically balanced.
Cross-references: MetaCyc RXN-15757

Literature: PMID:24200803
